MNXR207199: reaction in the MetaNetX namespace

Reaction: L-asparagine [side 1] + L-citrulline [side 2] + Na(+) [side 1] = L-asparagine [side 2] + L-citrulline [side 1] + Na(+) [side 2]
Mass and charge balanced. Transport between compartments.
Compounds:
- L-asparagine (MNXM1107821; chebi:58048), C4H8N2O3, charge 0, SMILES NC(=O)C[C@H]([NH3+])C(=O)[O-]
- L-citrulline (MNXM1582139; vmhM:citr_L), C6H13N3O3, charge 0, SMILES NC(=O)NCCC[C@H]([NH3+])C(=O)[O-]
- Na(+) (MNXM27; chebi:29101), Na, charge 1, SMILES [Na+]

The same reaction in each source database:
- VMH r1971: Sodium [extracellular] + L-asparagine [extracellular] + L-citrulline [cytosol] => Sodium [cytosol] + L-asparagine [cytosol] + L-citrulline [extracellular]
